A KEGG ortholog group

Reactions catalysed:
Terephthalate + Oxygen + NADH + H+ <=> (3S,4R)-3,4-Dihydroxycyclohexa-1,5-diene-1,4-dicarboxylate + NAD+ (R05148)

Pathways:
Polycyclic aromatic hydrocarbon degradation (map00624)
Metabolic pathways (map01100)
Microbial metabolism in diverse environments (map01120)
Degradation of aromatic compounds (map01220)

Modules:
Terephthalate degradation, terephthalate => 3,4-dihydroxybenzoate (M00624)

Functional classification:
Dioxygenases [br01602.html] > Dioxygenases in aromatic ring cleavage

The ortholog described above: terephthalate 1,2-dioxygenase reductase component
KEGG ortholog K18077
Symbol: tphA1
EC: 1.18.1.-

References:
Fukuhara Y et al. Enzymatic properties of terephthalate 1,2-dioxygenase of Comamonas sp. strain E6. Biosci Biotechnol Biochem 72:2335-41 (2008) doi:10.1271/bbb.80236
